Candidate Homo sapiens genes, from OCR of the figure and alias matching: DCC

Caption: Transport of nanoparticles across the blood brain barrier. The diagram illustrates several pathways by which nanoparticles traverse the blood brain barrier (BBB). The BBB is formed by tightly linked endothelial cells which limits the entry of most molecule into the brain, NPs employ many strategies to cross the BBB, such as lipophilic diffusion, paracellular transport, receptor-mediated transcytosis, carrier mediated transport, and adsorptive mediated transcytosis. Once across the BBB these nanoparticles release their payloads into the neural tissue. Created in BioRender. Sharma, S. (2025) https://BioRender.com/esuy1ev
Paper: Nanoparticles: a new frontier in neurodegenerative disease therapy. Vipin Kumar, et al. Front Med Technol. 2025 Nov 20;7(NA). PMC12675484, F2
Pathway figure: Transport of nanoparticles across the blood brain barrier
